RHOU: pathway-derived functional interactions
Reactome functional interaction network. Organism: Homo sapiens.

- RHOU is acted on by [catalysis] SRC.
- RHOU is functionally linked, without direction, to [same complex, shared input] ARHGAP30, ARHGAP31, GRB2, ITSN2, NCK2, PAK1, PAK4, PARD6A, PIK3R1, PTK2B.